RPN4 regulon (part 1 of 2)
Candida albicans SC5314, YEASTRACT+

Systematic name: C1_04330W_A
Product: stress-regulated transcription factor
Targets: 3176 genes: 0 with DNA binding evidence, 3176 with expression evidence, 0 with both
Sign: positive means that the factor raises the gene's expression

NanoString wt vs TF mutant (indirect evidence; PMID 25693184). Strain SC5314. Condition: Spider medium. Genes positively regulated (10):
ALS9, C1_11320C_A, C3_01540W_A, CDR2, HYR1, IFD6, MRR2, PGA25, SAP1, SOD6

NanoString wt vs TF mutant (indirect evidence; PMID 25693184). Strain SC5314. Condition: Spider medium. Genes negatively regulated (73):
ACE2, ALS1, ALS3, AOX2, ARG1, ARG81, C1_05540C_A, C1_08610C_A, C2_07630C_A, C4_00680W_A, C4_00860C_A, C5_03510C_A, C6_02480W_A, C6_04420W_A, CAP1, CAT1, CDC10, CHT2, CHT3, CIT1, CRH11, CSA1, ECE1, ECM331, ENA2,
ENA21, FAV2, FBP1, FDH1, FRP1, FRP2, FRP3, FTR1, GCA2, GCN4, GPD2, HEM1, HSP104, HSP70, HTA1, HTA2, IHD1, KRE1, PGA48, PGA7, RBR1, RBR2, RBT1, RBT5, RNR22,
RTA3, SAP10, SAP2, SAP4, SAP6, SCW11, SCW4, SGA1, SIN3, SIT1, SOD4, STF2, TEC1, TPK1, TPS2, TRR1, TRX1, TTR1, TYE7, UGP1, UME6, YHB1, YWP1

RNA-seq analysis - WT vs TF Deletion (indirect evidence; PMID 37075064). Strain SN425. Condition: Overnight cultures (YPD medium with shaking at 200 rpm at 30 ˚C) were diluted to OD600 = 0.2 and grown in 20 ml of YPD (1% yeast extract, 2% peptone, 2% glucose, 80 μg/ml uridine) at 37 °C (200 rpm) to log phase (OD600 = 1), then treated with DMSO (0.06%) for 30 min. Transcription factor gene deletion; colony x. Genes positively regulated (721):
AAF1, AAH1, ADH1, AGP2, AGP3, AKL1, ALG6, ALS2, APA2, APE2, APG7, AQY1, ARE2, ARF1, ARP2, ASE1, ASN1, ATO5, ATO6, BCY1, BGL22, BLM3, BLP1, BMT5, BNA4,
BPH1, BUB3, C1_00020C_A, C1_00420W_A, C1_00510W_A, GEM1, C1_01040W_A, C1_01080W_A, GAC1, C1_01190C_A, C1_01220C_A, C1_01250W_A, C1_01290C_A, C1_01340C_A, C1_01360C_A, C1_01540W_A, C1_01750W_A, C1_01840C_A, C1_02000W_A, MNN44, C1_02720W_A, C1_02740C_A, RSC2, C1_03120W_A, C1_03270W_A,
C1_03400W_A, C1_03510C_A, C1_03750W_A, C1_03990W_A, C1_04110W_A, RPN13, C1_04560W_A, C1_04640W_A, C1_04910C_A, C1_04960C_A, C1_05160C_A, C1_05520W_A, C1_05540C_A, C1_05670W_A, C1_05720W_A, C1_06350W_A, C1_06390W_A, C1_06630W_A, NAA20, C1_06840C_A, C1_06870C_A, C1_06970C_A, C1_07160C_A, C1_07390W_A, C1_07450W_A,
C1_07480C_A, C1_07530W_A, C1_07780W_A, C1_07820W_A, C1_08240C_A, C1_08340C_A, C1_08610C_A, C1_08760W_A, C1_08800W_A, C1_08890C_A, C1_09210C_A, C1_09240C_A, C1_09610W_A, C1_09780C_A, CUB1, C1_10230C_A, C1_10310W_A, C1_10320W_A, C1_10330C_A, C1_10510W_A, C1_10710C_A, C1_10750C_A, C1_10810W_A, C1_10820C_A, C1_11150W_A,
C1_11320C_A, YSF3, C1_11850W_A, C1_11970C_A, POM1, C1_12140W_A, C1_12900W_A, C1_13190W_A, C1_14180W_A, C1_14190C_A, C1_14200W_A, C1_14350W_A, C1_14450C_A, RPN11, C1_14630C_A, C2_00220C_A, C2_00230W_A, C2_00490W_A, C2_00510W_A, RSC58, C2_00640W_A, C2_00740C_A, C2_00750W_A, C2_00760C_A, C2_00770W_A,
RSC4, C2_00920W_A, C2_01250W_A, C2_01260W_A, RPN9, C2_01730W_A, C2_01920C_A, C2_02020W_A, ZRT3, C2_02500W_A, ECS3, C2_02800W_A, C2_02870W_A, C2_02930C_A, C2_03140C_A, C2_03260W_A, C2_03550C_A, C2_03580W_A, C2_03760C_A, C2_03910C_A, RIM111, C2_04750W_A, C2_04850C_A, C2_05560W_A, C2_05710C_A,
CIS302, C2_06560W_A, C2_06570C_A, SKY2, C2_06760C_A, C2_06890C_A, HSH49, SNF12, C2_07270W_A, C2_07420W_A, C2_07610C_A, C2_07640W_A, C2_08100W_A, C2_08390W_A, C2_08580W_A, C2_08620W_A, C2_08910C_A, RPN12, C2_09030W_A, C2_09280C_A, C2_09290W_A, RHA1, C2_09480W_A, C2_09620W_A, C2_09630C_A,
C2_09670C_A, C2_09680W_A, C2_09710C_A, C2_09980W_A, ECS1, C2_10330C_A, C2_10600W_A, C2_10670W_A, C3_00440W_A, C3_00830C_A, C3_01050C_A, C3_01070C_A, C3_01180C_A, C3_01540W_A, C3_01670W_A, C3_01940C_A, C3_01950C_A, C3_02080W_A, C3_02260C_A, C3_02390W_A, C3_02410C_A, C3_02570W_A, C3_02580C_A, C3_02770C_A, C3_02790W_A,
C3_02920W_A, C3_03230C_A, C3_03380W_A, C3_04330C_A, C3_04360W_A, C3_04590W_A, C3_04650W_A, C3_04920C_A, C3_04970C_A, C3_05250C_A, C3_05360C_A, C3_05450C_A, C3_05510W_A, C3_06140W_A, C3_06280W_A, C3_06290W_A, C3_06490W_A, C3_06550C_A, C3_06560W_A, C3_06680C_A, C3_06700C_A, C3_06710W_A, C3_06860C_A, C3_06920W_A, C3_07170C_A,
C3_07280C_A, C3_07380W_A, C3_07430W_A, C3_07450C_A, C3_07490W_A, C3_07850W_A, C3_07940W_A, C4_00170W_A, C4_00320C_A, C4_00590C_A, C4_00950C_A, C4_01020C_A, C4_01300W_A, C4_01760W_A, ATG11, C4_01800W_A, GPI14, C4_02110W_A, C4_02200C_A, C4_02330C_A, C4_02450W_A, PRE7, C4_02520C_A, C4_02570C_A, C4_02690W_A,
C4_02700W_A, C4_02770C_A, C4_02860W_A, C4_03160C_A, C4_03200C_A, C4_03370C_A, C4_03600C_A, C4_03690C_A, C4_04090C_A, C4_04230W_A, OMA1, C4_04620C_A, C4_04660C_A, C4_04750W_A, C4_04870C_A, C4_05380C_A, C4_05440C_A, C4_05730W_A, C4_06650W_A, C4_06660W_A, C4_06690C_A, C4_06740C_A, SEM1, C4_07020C_A, C4_07240W_A,
C5_00380W_A, C5_00390C_A, C5_01880C_A, PRE4, C5_02390C_A, C5_02450W_A, C5_02520W_A, C5_02640W_A, C5_02680W_A, C5_02690W_A, C5_02830W_A, C5_03480C_A, C5_03490C_A, C5_03510C_A, C5_03740W_A, C5_03830C_A, C5_03840W_A, C5_03870C_A, C5_03940C_A, C5_04150C_A, C5_04300C_A, C5_04310W_A, C5_04410C_A, C5_04420W_A, C5_04550W_A,
C5_04870W_A, C5_05040W_A, C5_05200C_A, C5_05360C_A, C6_00290W_A, C6_00710W_A, C6_01750C_A, C6_02940C_A, C6_03370W_A, C6_03780C_A, C6_04480C_A, C7_00880C_A, C7_01040C_A, C7_01480W_A, C7_01510W_A, C7_01650W_A, C7_01670W_A, C7_01930C_A, C7_02170C_A, C7_02600C_A, C7_02610C_A, C7_02630W_A, C7_02670W_A, C7_03030W_A, C7_03200C_A,
C7_03580C_A, C7_03860W_A, C7_03970C_A, C7_04280C_A, CAF16, CAN3, CAP4, CAS1, CBF1, CDC19, CDC48, CDC73, CDG1, CDR11, CDR4, CHA1, CHT2, CIRT4B, CMK1, COQ4, COX17, CRG1, CRH12, CRP1, CR_00270C_A,
CR_00350W_A, CR_00470W_A, CR_00600C_A, CR_00750C_A, CAB3, CR_01170W_A, CR_01510C_A, CR_01810C_A, CR_02460W_A, CR_02510W_A, CR_02570C_A, CR_02770C_A, CR_02960W_A, CR_03120W_A, CR_03220C_A, CR_03230W_A, CR_03250C_A, CR_03470W_A, CR_03710C_A, CR_03730C_A, CR_04220C_A, CR_04350C_A, CR_04490C_A, CR_05210W_A, CR_05330W_A,
CR_05440W_A, CR_05450C_A, CR_05750W_A, CR_05760C_A, CR_05770W_A, CR_06030C_A, CR_06270W_A, CR_06290C_A, HRD1, CR_06530W_A, CR_06570C_A, CR_06780W_A, CR_06930W_A, CR_07160C_A, CR_07250C_A, CR_07480W_A, CR_08300C_A, CR_08710W_A, CR_08980C_A, CR_09010C_A, CR_09310W_A, CR_09350C_A, CR_09750C_A, CR_09930W_A, CR_10000C_A,
CR_10040W_A, CR_10230W_A, CSE4, CSP2, CTA9, CYM1, CYP1, CYP5, DAD1, DAK2, DAP1, DDI1, DES1, DOA1, DOA4, DPP1, DQD1, DSL1, DUG3, EAF6, ECM21, ECM22, ECM29, ECM38, EFB1,
EHT1, ENO1, ERG1, ERG11, ERG251, ERO1, FBA1, FCY2, FCY21, FCY24, FGR10, FGR13, FGR23, FGR24, FGR42, FKH2, FOX3, FRP3, FRP6, GAL4, GAP2, GAT1, GEF2, GIT2, GNP1,
GOR1, GPD1, GPI1, GPM1, GPM2, GPX3, GSY1, GYP1, GYP7, HAT1, HEM13, HEM14, HEM15, HGT3, HGT6, HGT7, HMS1, BIO5, HNT2, HOL4, HOM2, HOM3, HOS1, HOS3, HRK1,
HRT2, HSE1, HXK2, HYM1, IFE1, IFE2, IFF6, IFF8, IFM3, ILV3, ILV6, IML2, IMP1, INO1, ISN1, ITR1, JAB1, KIS2, LAP4, LEU1, LEU4, LIP6, LYS12, LYS142, LYS143,
LYS5, MAF1, MAK32, MBF1, MDH1-3, MED5, MEP1, MES1, MHP1, MIG1, MIM1, MNN1, MNN14, MNN22, MOH1, MSN4, MST1, MUM2, MUQ1, NAT4, NAT5, NBP35, NDE1, NIT3, NPL4,
NPR1, NRG1, NTF2, NTH1, OFD1, OFR1, OPI3, OPT1, OPT3, OSM1, OSM2, PCL5, PCL7, PDR6, PDX3, PEP7, PEP8, PEX4, PEX5, PEX7, PFK1, PFK2, PFK26, PGA10, PGA37,
PGA45, PGA49, PGI1, PGK1, PHO113, PHO15, PHO87, PIM1, PIR1, POL30, POT1-2, PPH3, PPT2, PR26, PRA1, PRB1, PRD1, PRE1, PRE10, PRE2, PRE3, PRE5, PRE6, PRE9, PRM1,
PRM9, PSF1, PSF2, PSP1, PTC4, PTP2, PTR22, PTR3, PUP1, PUP2, PUP3, PXA1, PXP2, QDR1, RAD14, RAD16, RAD57, RAD6, RAM1, RBE1, RBR2, RCH1, RGD3, RHD1, RHD3,
RHR2, RIB1, RIB3, RIB4, RIC1, RIM11, RIM13, RIM20, RNR22, RNY11, ROB1, RPD31, RPL12, RPL16A, RPL19A, RPL2, RPL21A, RPL8B, RPN10, RPN2, RPN3, RPN4, RPN5, RPN7, RPN8,
RPP2A, RPS14B, RPS18, RPS21, RPS22A, RPS26A, RPT1, RPT2, RPT4, RPT5, RRD1, RSN1, RVB2, RVS162, SAM4, SCL1, SCO1, SCS7, SDS24, SEC2, SEC3, SFP1, SFT1, SFT2, SHA3,
SHE9, SHP1, SIT4, SLD1, SMF3, SMI1, SMT3, SPT23, SRP101, SRT1, SSP96, SSU1, SSY1, STB5, STE24, STF2, STP1, SUB2, SUR2, SWI1, SYG1, TDH3, TEA1, TGL99, THI20,
THI6, TIM22, TPI1, TPK2, TPO3, TPS1, TPS2, TPS3, TRP99, TRS33, TSC11, TTR1, TYE7, UBC15, UBC8, UBP13, UBP6, UCF1, UGA33, UPC2, URA1, VAC8, VAM3, VPH2, VPS2,
VPS21, VPS24, VPS27, VPS28, VPS34, VPS35, VPS4, VPS70, VTI1, WOR2, XKS1, XYL2, YAK1, YHB1, YME1, YTH1, YUH2, YWP1, ZCF13, ZRT2, ZSF1

RNA-seq analysis - WT vs TF Deletion (indirect evidence; PMID 37075064). Strain SN425. Condition: Overnight cultures (YPD medium with shaking at 200 rpm at 30 ˚C) were diluted to OD600 = 0.2 and grown in 20 ml of YPD (1% yeast extract, 2% peptone, 2% glucose, 80 μg/ml uridine) at 37 °C (200 rpm) to log phase (OD600 = 1), then treated with DMSO (0.06%) for 30 min. Transcription factor gene deletion; colony y. Genes positively regulated (1217):
AAF1, AAH1, AAT1, AAT22, ACT1, ADE12, ADE6, ADH1, ADH5, ADP1, VIP1, AGP2, AGP3, AHP1, AKL1, ALG6, ALS2, ALS4, AMO2, APA2, APE2, APG7, APM1, APN1, APT1,
AQY1, ARC19, ARC35, ARE2, ARF1, ARF2, ARL3, ARO2, ARO4, ARO8, ARP9, ARV1, ASC1, ASE1, ASN1, ATF1, ATG15, ATO2, ATO5, ATO6, ATO9, ATP16, ATP18, ATP2, ATP4,
ATP5, ATX1, BAT21, BBC1, BCY1, BGL22, BLM3, BLP1, BMH1, BMT6, BMT9, BNA4, BPH1, BRO1, BUB2, BUB3, C1_00020C_A, C1_00100C_A, C1_00330C_A, C1_00420W_A, C1_00460W_A, C1_00510W_A, C1_00530C_A, C1_00580W_A, GEM1,
C1_01040W_A, C1_01130W_A, GAC1, C1_01220C_A, C1_01250W_A, C1_01290C_A, C1_01300W_A, C1_01340C_A, C1_01360C_A, C1_01530C_A, C1_01540W_A, C1_01720C_A, C1_01750W_A, NRI2, C1_01950C_A, C1_02000W_A, C1_02410C_A, C1_02650W_A, MNN44, C1_02740C_A, RSC2, C1_02760W_A, C1_02940C_A, C1_02970W_A, C1_03120W_A,
C1_03270W_A, C1_03400W_A, C1_03510C_A, C1_03620C_A, C1_03690W_A, C1_03750W_A, C1_03990W_A, C1_04110W_A, C1_04220C_A, RPN13, C1_04340C_A, C1_04560W_A, C1_04640W_A, C1_04960C_A, C1_04980C_A, C1_05100W_A, C1_05160C_A, C1_05250W_A, C1_05520W_A, C1_05540C_A, C1_05670W_A, C1_05720W_A, C1_05790W_A, C1_06120C_A, C1_06390W_A,
C1_06420C_A, C1_06470W_A, C1_06560W_A, C1_06630W_A, NAA20, C1_06700W_A, C1_06840C_A, C1_06870C_A, C1_06890C_A, C1_06970C_A, C1_07160C_A, C1_07390W_A, C1_07400C_A, C1_07450W_A, C1_07530W_A, C1_07630W_A, C1_07820W_A, C1_08240C_A, C1_08350C_A, C1_08490W_A, YPK1, C1_08610C_A, C1_08760W_A, C1_08780W_A, C1_08800W_A,
C1_08890C_A, C1_08930C_A, C1_09210C_A, C1_09240C_A, C1_09440W_A, C1_09610W_A, C1_09620C_A, C1_09650W_A, C1_09810W_A, CUB1, C1_10230C_A, C1_10310W_A, C1_10320W_A, C1_10330C_A, C1_10350C_A, GPC1, C1_10500W_A, C1_10510W_A, C1_10710C_A, C1_10730W_A, C1_10750C_A, C1_10810W_A, C1_10820C_A, C1_10840C_A, C1_11010C_A,
C1_11120C_A, C1_11150W_A, C1_11270W_A, C1_11320C_A, C1_11800C_A, C1_11850W_A, C1_11920W_A, C1_11930W_A, C1_11960C_A, C1_11970C_A, C1_12140W_A, C1_12240C_A, RIB7, C1_12820C_A, C1_12840W_A, C1_13190W_A, C1_13290W_A, C1_13790C_A, C1_14030W_A, APL1, C1_14180W_A, C1_14190C_A, C1_14200W_A, C1_14250C_A, C1_14310W_A,
C1_14320C_A, C1_14350W_A, LSM5, C1_14430C_A, RPN11, C1_14480W_A, C1_14500C_A, C1_14630C_A, C2_00220C_A, C2_00230W_A, C2_00270C_A, C2_00290W_A, C2_00420W_A, C2_00490W_A, C2_00510W_A, RSC58, C2_00640W_A, C2_00740C_A, C2_00750W_A, C2_00760C_A, C2_00770W_A, RSC4, C2_00920W_A, C2_00940W_A, C2_01260W_A,
RPN9, C2_01690W_A, C2_01730W_A, C2_01740C_A, C2_01860C_A, C2_01920C_A, C2_02020W_A, ZRT3, C2_02360C_A, C2_02500W_A, C2_02700C_A, ECS3, C2_02800W_A, C2_02930C_A, C2_03140C_A, C2_03260W_A, C2_03340W_A, C2_03500W_A, C2_03580W_A, C2_03760C_A, SMX2, C2_03900C_A, C2_03910C_A, C2_04170C_A, RIM111,
CWR1, C2_04620W_A, C2_04750W_A, C2_04850C_A, C2_05170W_A, C2_05560W_A, C2_05570C_A, C2_05710C_A, C2_05860C_A, C2_05870W_A, C2_06040C_A, C2_06160W_A, CIS302, C2_06560W_A, C2_06570C_A, SKY2, C2_06760C_A, C2_06890C_A, HSH49, SNF12, C2_07140W_A, C2_07220W_A, C2_07270W_A, C2_07290W_A, C2_07420W_A,
C2_07430C_A, C2_07610C_A, C2_07640W_A, C2_08100W_A, C2_08390W_A, C2_08580W_A, C2_08620W_A, C2_08700C_A, C2_08750W_A, C2_08830W_A, C2_08910C_A, RPN12, C2_09030W_A, C2_09280C_A, C2_09290W_A, RHA1, C2_09480W_A, C2_09620W_A, C2_09630C_A, C2_09670C_A, C2_09680W_A, C2_09710C_A, C2_09780C_A, COE1, C2_09930W_A,
C2_09960W_A, C2_09980W_A, ECS1, C2_10600W_A, C2_10670W_A, C2_10830W_A, C2_10860C_A, C2_10870W_A, C3_00100W_A, C3_00310C_A, C3_00440W_A, C3_00610W_A, C3_00830C_A, C3_01050C_A, C3_01070C_A, C3_01180C_A, C3_01540W_A, C3_01590W_A, C3_01670W_A, C3_01940C_A, C3_01950C_A, C3_02080W_A, C3_02180C_A, C3_02260C_A, C3_02390W_A,
C3_02410C_A, C3_02570W_A, C3_02580C_A, C3_02770C_A, C3_02790W_A, C3_02920W_A, C3_03000W_A, C3_03150W_A, C3_03230C_A, C3_03380W_A, C3_03470W_A, C3_03920W_A, C3_04100W_A, C3_04130W_A, C3_04150W_A, C3_04330C_A, C3_04360W_A, SNU13, C3_04590W_A, C3_04650W_A, C3_04690C_A, C3_04720C_A, C3_04790W_A, C3_04810C_A, C3_04920C_A,
C3_04970C_A, C3_05250C_A, C3_05360C_A, C3_05450C_A, C3_05510W_A, C3_05540C_A, C3_06140W_A, C3_06170C_A, C3_06280W_A, C3_06290W_A, C3_06350W_A, C3_06490W_A, C3_06550C_A, C3_06560W_A, C3_06680C_A, C3_06700C_A, C3_06710W_A, C3_06810W_A, C3_06860C_A, C3_06920W_A, C3_06990W_A, C3_07280C_A, C3_07350W_A, C3_07380W_A, C3_07430W_A,
C3_07450C_A, C3_07490W_A, C3_07690C_A, C3_07700W_A, C3_07850W_A, C3_07880C_A, C3_07940W_A, VMA6, C4_00030C_A, C4_00170W_A, C4_00260W_A, C4_00320C_A, C4_00420C_A, C4_00580W_A, C4_00590C_A, C4_00950C_A, C4_01020C_A, C4_01290W_A, C4_01300W_A, C4_01760W_A, ATG11, C4_01800W_A, C4_01960C_A, GPI14, C4_02110W_A,
C4_02200C_A, C4_02330C_A, C4_02340W_A, C4_02400C_A, C4_02450W_A, C4_02460W_A, PRE7, C4_02520C_A, C4_02570C_A, C4_02700W_A, C4_02860W_A, C4_02920W_A, MGM1, C4_03090W_A, DNF3, C4_03160C_A, C4_03200C_A, C4_03370C_A, C4_03600C_A, C4_03690C_A, C4_04090C_A, C4_04110W_A, C4_04180C_A, C4_04230W_A, C4_04390W_A,
OMA1, C4_04620C_A, C4_04660C_A, C4_04750W_A, C4_04870C_A, C4_05380C_A, C4_05440C_A, C4_05630W_A, C4_05730W_A, C4_05870C_A, C4_05890W_A, C4_05900C_A, REV1, C4_06280C_A, C4_06650W_A, C4_06660W_A, C4_06690C_A, C4_06710W_A, SEM1, C4_07200C_A, C4_07240W_A, C5_00130C_A, C5_00380W_A, C5_00390C_A, UBC13,
C5_00750C_A, C5_00780C_A, C5_01230C_A, C5_01490C_A, C5_01550C_A, C5_01870W_A, C5_01880C_A, C5_01980C_A, C5_02210W_A, PRE4, C5_02390C_A, C5_02450W_A, C5_02640W_A, C5_02680W_A, C5_02690W_A, C5_02830W_A, C5_03030W_A, C5_03440W_A, C5_03460C_A, C5_03480C_A, C5_03490C_A, C5_03510C_A, C5_03700C_A, C5_03740W_A, C5_03830C_A,
C5_03840W_A, C5_03870C_A, C5_03940C_A, C5_04150C_A, C5_04180W_A, C5_04300C_A, C5_04310W_A, C5_04360C_A, C5_04410C_A, C5_04420W_A, C5_04540C_A, C5_04550W_A, C5_04640C_A, C5_04870W_A, C5_04920C_A, C5_05040W_A, C5_05200C_A, C5_05360C_A, C5_05460C_A, C6_00290W_A, C6_00710W_A, C6_01300W_A, C6_01750C_A, C6_02450W_A, C6_02940C_A,
C6_03150C_A, C6_03280W_A, C6_03360C_A, C6_03370W_A, C6_03780C_A, C6_04470C_A, C6_04480C_A, C7_00030W_A, C7_00340C_A, C7_00350C_A, C7_00490C_A, CTR9, C7_00590W_A, C7_00790W_A, C7_00880C_A, C7_01150W_A, C7_01230C_A, C7_01510W_A, C7_01650W_A, NSL1, C7_01930C_A, C7_01940C_A, C7_02010C_A, C7_02170C_A, C7_02600C_A,
C7_02610C_A, C7_02630W_A, C7_02670W_A, C7_02850W_A, DOA10, C7_03030W_A, C7_03200C_A, C7_03240W_A, C7_03260C_A, C7_03350C_A, C7_03580C_A, C7_03660C_A, C7_03860W_A, C7_03970C_A, C7_04000W_A, C7_04120W_A, SYF2, C7_04320W_A, C7_04340C_A, CAF16, CAM1-1, CAN3, CAP4, CAS1, CBF1,
CBP1, CCH1, CDC19, CDC42, CDC48, CDC73, CDG1, CDR11, CDR4, CDS1, CHA1, CHT2, CIRT4B, CIT1, CMK1, COF1, COQ4, COX15, COX17, COX19, CRG1, CRH12, CRN1, CRP1, CR_00060C_A,
CR_00110W_A, CR_00160C_A, CR_00270C_A, CR_00280C_A, CR_00350W_A, CR_00370W_A, CR_00470W_A, CR_00490W_A, CR_00600C_A, CR_00750C_A, CAB3, CR_01090W_A, CR_01170W_A, CR_01440C_A, CR_01510C_A, CR_01810C_A, CR_02380C_A, CR_02460W_A, CR_02470W_A, CR_02510W_A, CR_02570C_A, CR_02630C_A, CR_02670C_A, CR_02770C_A, CR_02800C_A,
CR_02960W_A, CR_03120W_A, CR_03220C_A, CR_03230W_A, CR_03250C_A, CR_03330W_A, CR_03410W_A, CR_03470W_A, CR_03620C_A, CR_03710C_A, CR_03730C_A, CR_03740C_A, CR_04220C_A, RON1, CR_04350C_A, CR_04390C_A, CR_04490C_A, CR_04730W_A, CR_04860C_A, CR_05030W_A, CR_05210W_A, CR_05310W_A, CR_05330W_A, CR_05440W_A, CR_05450C_A,
CR_05460W_A, CR_05500C_A, CR_05540C_A, CR_05750W_A, CR_05760C_A, CR_05770W_A, CR_05980W_A, CR_06010W_A, CR_06090W_A, CR_06260W_A, CR_06290C_A, HRD1, CR_06530W_A, CR_06570C_A, CR_06630W_A, CR_06690C_A, CR_06780W_A, CR_06850C_A, CR_06930W_A, CR_07160C_A, CR_07190W_A, CR_07250C_A, CR_07480W_A, CR_07570W_A, CR_07780W_A,
CR_07850W_A, CR_08050C_A, CR_08110W_A, CR_08300C_A, CR_08350W_A, CR_08650C_A, CR_08710W_A, CR_08980C_A, SLP3, CR_09010C_A, CR_09240C_A, CR_09310W_A, CR_09330C_A, UBC7, CR_09500C_A, CR_09750C_A, CR_09930W_A, CR_10000C_A, CR_10040W_A, CR_10060W_A, CR_10130W_A, CR_10230W_A, CR_10770W_A, SMD1, CSH3,
CSP2, CTA4, CTA7, CTA9, CYM1, CYP1, CYP5, DAK2, DAM1, DAP1, DCP2, DDI1, DED81, DES1, DFG5, DOA1, DOA4, DOS2, DOT5, DPP1, DPP2, DQD1, DSE1, DSL1, DUG3,
EAF6, EBP7, ECM18, ECM21, ECM22, ECM29, ECM3, ECM38, EFB1, EFT2, EGD1, EGD2, EHT1, ENG1, ENO1, EPL1, ERD1, ERG1, ERG11, ERG13, ERG251, ERG26, ERG3, ERG6, ERO1,
ESA1, FAD1, FBA1, FCR1, FCY2, FCY21, FCY24, FEN12, FET3, FGR13, FGR15, FGR23, FGR24, FGR50, FKH2, FOL1, FOX3, FRP3, FRP6, FUN31, FUS1, GAL4, GAP5, GAT1, GBP2,
GCV2, GDS1, GEF2, GIT2, GIT3, GLK1, GLY1, GND1, GNP1, GOR1, GPD2, GPI1, GPM1, GPM2, GPX3, GRP2, GRR1, GRX3, GSP1, GSY1, GUA1, GYP1, GYP7, GYP8, HAM1,
HAT1, HEM13, HEM14, HEM15, HGT20, HGT3, HGT6, HGT7, HHT21, HIP1, HIR1, HIS4, HIS7, HLJ1, HMS1, BIO5, HNT1, HNT2, HOL4, HOM2, HOM3, HOM6, HOS3, HRK1, HRT2,
HSE1, HSM3, HST2, HXK2, HYM1, HYR3, HYR4, IAH1, IDH1, IDH2, IDP1, IFE2, IFF3, IFF4, IFF6, IFF8, IFF9, IFK2, IFM3, IFU5, ILV3, ILV5, ILV6, IML2, IMP1,
INO1, INO4, IPP1, ISN1, IST1, ITR1, KEM1, KIS2, KRS1, LAP3, LAP4, LAT1, LEU1, LEU4, LIG4, LIP6, LPG20, LPI9, LSC1, LSM6, LYS12, LYS142, LYS143, LYS2, MAE1,
MAF1, MAK32, MBF1, MBP1, MDH1-3, MED11, MED15, MED5, MEP1, MES1, MET14, MET2, MHP1, MIG1, MIM1, MNL1, MNN1, MNN12, MNN14, MNN22, MRR2, MSN4, MST1, MTR10, MUC1,
MUM2, MUQ1, MVD, NAT4, NAT5, NBN1, NBP35, NDE1, NIT3, NOP10, NOT4, NPL4, NPR1, NPT1, NRG1, NTF2, NTH1, OFD1, OFR1, OPI3, OPT1, OPT3, OSM1, OSM2, OYE23,
PCL5, PCL7, PDC11, PDE2, PDR6, PDS5, PDX3, PEP1, PEP12, PEP7, PEP8, PEX12, PEX4, PEX5, PFK1, PFK2, PFK26, PGA10, PGA14, PGA37, PGA38, PGA4, PGA45, PGA49, PGA52,
PGA53, PGA62, PGI1, PGK1, PHO113, PHO15, PHO81, PHO87, PHO88, PHR2, PIM1, PIR1, PMM1, PMT6, POL30, POS5, POT1, POT1-2, PPH21, PPH3, PPS1, PPT2, PR26, PRA1, PRB1,
PRD1, PRE1, PRE10, PRE2, PRE3, PRE5, PRE6, PRE8, PRE9, PRK1, PRO1, PSF1, PSF2, PSP1, PST3, PTC1, PTC4, PTP2, PTR22, PTR3, PUP1, PUP2, PUP3, PYC2, QCR8,
QDR1, RAD16, RAD23, RAD57, RBE1, RBP1, RBR2, RBR3, RCA1, RCH1, REG1, RFC5, RGD3, RHD1, RHD3, RHR2, RIB1, RIB3, RIB4, RIM11, RIM13, RIM20, RIM9, RNR22, ROB1,
RPB11, RPB7, RPC40, RPD3, RPD31, RPL10, RPL11, RPL12, RPL14, RPL15A, RPL16A, RPL18, RPL19A, RPL2, RPL20B, RPL21A, RPL24A, RPL27A, RPL29, RPL3, RPL30, RPL35, RPL37B, RPL38, RPL39,
RPL42, RPL43A, RPL4B, RPL5, RPL8B, RPL9B, RPN1, RPN10, RPN2, RPN3, RPN4, RPN5, RPN6, RPN7, RPN8, RPO21, RPP0, RPP1A, RPP1B, RPP2A, RPS1, RPS14B, RPS15, RPS16A, RPS18,
RPS21, RPS21B, RPS22A, RPS23A, RPS24, RPS25B, RPS26A, RPS3, RPS30, RPS4A, RPS6A, RPS8A, RPS9B, RPT1, RPT2, RPT4, RPT5, RPT6, RSN1, RVB2, RVS162, SAM35, SAM4, SAP1, SAP8,
SAS3, SCL1, SCO1, SCS7, SCT1, SDH12, SDS24, SEC2, SEC3, SER1, SER33, SFP1, SFT1, SFT2, SGE1, SGT2, SHA3, SHE9, SHM1, SHP1, SIS1, SIT4, SIW14, SKN2, SKP1,
SLA1, SLD1, SLP2, SLR1, SMF3, SMI1, SMT3, SNF1, SNF5, SNP3, SOD6, SPE1, SPF1, SPT23, SRB1, SRP101, SRT1, SSA2, SSB1, SSP96, SST2, SSU1, SSY1, STB5, STE24,
STF2, STP1, STV1, SUB2, SUI1, SUR2, SWC4, SWE1, SYG1, SYS1, TAF14, TAF19, TAF4, TBP1, TCO89, TDH3, TEA1, TERT, TFS1, TGL99, THI20, THI6, THR1, THR4, TIF,
TIM22, TLO4, TMA19, TOM6, TPI1, TPK2, TPO3, TPS1, TPS2, TPS3, TRP99, TRS33, TRX1, TSA1, TSC11, TTR1, TUB2, TYE7, UBA1, UBA4, UBC15, UBC8, UBI3, UBP13, UBP6,
UCF1, UEC1, UGA33, UPC2, URA1, URA7, VAC8, VAM3, VMA11, VMA13, VMA2, VMA5, VPH2, VPS2, VPS21, VPS27, VPS28, VPS34, VPS35, VPS36, VPS4, VPS53, VTC4, VTI1, WOR2,
WSC4, XKS1, XYL2, YCP4, YEA4, YHB1, YME1, YNK1, YPT7, YPT72, YTH1, YUH2, YWP1, ZCF14, ZCF16, ZRT2, ZSF1

RNA-seq analysis - WT vs TF Deletion (indirect evidence; PMID 37075064). Strain SN425. Condition: Overnight cultures (YPD medium with shaking at 200 rpm at 30 ˚C) were diluted to OD600 = 0.2 and grown in 20 ml of YPD (1% yeast extract, 2% peptone, 2% glucose, 80 μg/ml uridine) at 37 °C (200 rpm) to log phase (OD600 = 1), then treated with 3 µg ml⁻¹ Fluconazole for 30 min. Transcription factor gene deletion; colony x. Genes positively regulated (716):
AAF1, AAH1, ADE2, ADE5,7, ADH1, ADH5, ADP1, AGP3, ALK2, ALO1, ALS2, AOX2, APA2, APE2, APG7, APR1, APS3, AQY1, ARE2, ARF1, ARP2, ARP8, ATC1, ATO5, BGL22,
BLM3, BLP1, BMT5, BMT9, BNA4, BPH1, BUB3, C1_00420W_A, C1_00510W_A, C1_00860W_A, TSC13, C1_01130W_A, GAC1, C1_01210W_A, C1_01220C_A, C1_01290C_A, C1_01300W_A, C1_01340C_A, C1_01360C_A, C1_01750W_A, C1_01840C_A, C1_02000W_A, C1_02720W_A, C1_02740C_A, RSC2,
C1_03120W_A, C1_03180W_A, C1_03270W_A, ARP7, C1_03400W_A, C1_03750W_A, C1_03870C_A, C1_03990W_A, RPN13, C1_04560W_A, C1_04640W_A, C1_04700C_A, C1_04780C_A, C1_04960C_A, C1_05160C_A, C1_05250W_A, C1_05520W_A, C1_05540C_A, C1_06560W_A, C1_06840C_A, C1_06910C_A, C1_06970C_A, C1_07160C_A, C1_07390W_A, C1_07450W_A,
C1_07820W_A, C1_07840W_A, C1_08240C_A, C1_08340C_A, C1_08350C_A, C1_08470W_A, C1_08610C_A, C1_08800W_A, C1_08860C_A, C1_08890C_A, C1_09210C_A, C1_09780C_A, CUB1, C1_10230C_A, C1_10310W_A, C1_10330C_A, C1_10500W_A, C1_10510W_A, C1_10730W_A, C1_10820C_A, C1_10840C_A, C1_11150W_A, C1_11320C_A, C1_11670W_A, C1_11850W_A,
C1_11920W_A, C1_11970C_A, C1_12140W_A, C1_12740W_A, C1_12840W_A, C1_12920C_A, C1_13190W_A, C1_13810W_A, SMF13, C1_14030W_A, C1_14180W_A, C1_14190C_A, C1_14200W_A, RPN11, C1_14500C_A, C1_14630C_A, C2_00230W_A, C2_00290W_A, C2_00420W_A, C2_00490W_A, C2_00640W_A, C2_00650W_A, C2_00740C_A, C2_00750W_A, C2_00770W_A,
C2_01260W_A, RPN9, C2_01870C_A, C2_02020W_A, C2_02360C_A, C2_02520W_A, ECS3, C2_02920W_A, C2_02930C_A, C2_03140C_A, C2_03260W_A, C2_03500W_A, C2_03760C_A, C2_03900C_A, C2_03910C_A, RIM111, CWR1, C2_04750W_A, C2_04850C_A, CIS302, C2_06570C_A, C2_06760C_A, C2_06890C_A, HSH49, C2_07610C_A,
C2_07640W_A, C2_08100W_A, C2_08340C_A, C2_08390W_A, C2_08580W_A, C2_08620W_A, C2_08700C_A, C2_08910C_A, C2_08920W_A, RPN12, C2_09030W_A, C2_09040W_A, C2_09240C_A, C2_09280C_A, C2_09290W_A, RHA1, C2_09480W_A, C2_09560C_A, C2_09620W_A, C2_09630C_A, C2_09670C_A, C2_09680W_A, C2_09710C_A, COE1, C2_09920W_A,
C2_10070W_A, ECS1, C2_10330C_A, C2_10600W_A, C2_10670W_A, C3_00620C_A, C3_00630W_A, C3_00790W_A, C3_00830C_A, C3_01180C_A, C3_01540W_A, C3_01570W_A, C3_01590W_A, C3_01670W_A, C3_01780C_A, C3_01940C_A, C3_02260C_A, C3_02290W_A, C3_02390W_A, C3_02410C_A, C3_02570W_A, C3_02580C_A, C3_02770C_A, C3_02790W_A, BET5,
C3_03070W_A, C3_03230C_A, C3_03430C_A, C3_04330C_A, C3_04590W_A, C3_04650W_A, C3_04790W_A, C3_04920C_A, C3_04970C_A, C3_05360C_A, C3_05450C_A, C3_05510W_A, C3_05790C_A, C3_06140W_A, C3_06280W_A, C3_06440W_A, C3_06550C_A, C3_06560W_A, C3_06600C_A, C3_06610W_A, C3_06670C_A, C3_06680C_A, C3_06690C_A, C3_06700C_A, C3_06710W_A,
C3_06860C_A, C3_07280C_A, C3_07380W_A, C3_07430W_A, C3_07450C_A, C3_07490W_A, C3_07690C_A, C4_00170W_A, C4_00950C_A, C4_01020C_A, C4_01290W_A, C4_01300W_A, C4_01760W_A, ATG11, GPI14, C4_02110W_A, C4_02450W_A, PRE7, C4_02520C_A, C4_02570C_A, C4_02690W_A, C4_02700W_A, C4_02860W_A, MGM1, C4_03200C_A,
C4_03370C_A, C4_03600C_A, C4_03720C_A, C4_03810W_A, C4_04600C_A, C4_04620C_A, C4_04660C_A, C4_04750W_A, C4_04870C_A, C4_05440C_A, C4_05640C_A, C4_05730W_A, C4_05900C_A, C4_06290W_A, C4_06620C_A, C4_07010C_A, C5_00380W_A, C5_00390C_A, UBC13, C5_01350W_A, C5_01420W_A, C5_01880C_A, C5_02210W_A, PRE4, C5_02390C_A,
C5_02450W_A, C5_02640W_A, C5_02680W_A, C5_02690W_A, C5_02830W_A, SPT8, C5_03480C_A, C5_03490C_A, C5_03510C_A, C5_03740W_A, C5_03840W_A, C5_03870C_A, C5_03940C_A, C5_04050W_A, C5_04310W_A, C5_04360C_A, C5_04420W_A, C5_04870W_A, C5_05200C_A, C5_05210W_A, C5_05510C_A, C6_00290W_A, C6_00390W_A, C6_00700C_A, C6_00980C_A,
C6_01750C_A, C6_01780C_A, C6_02020C_A, C6_02180W_A, C6_02790C_A, C6_02940C_A, C6_03300C_A, C6_03370W_A, C6_03780C_A, C6_04480C_A, C7_00340C_A, C7_00880C_A, C7_01230C_A, C7_01510W_A, C7_01570C_A, C7_01650W_A, C7_01660C_A, C7_01700W_A, NSL1, C7_01930C_A, C7_02170C_A, C7_02220C_A, C7_02600C_A, C7_02610C_A, C7_02630W_A,
C7_02850W_A, C7_03200C_A, C7_03260C_A, C7_03410C_A, C7_03580C_A, C7_03860W_A, CAF16, CAP4, CAS1, CBP1, CDC19, CDC48, CDC73, CDG1, CDR11, CDR4, CEM1, CET1, CHA1, CHT4, CIRT4B, CMK1, CMK2, COQ4, COQ6,
COX15, CRG1, CRH12, CRP1, CR_00040C_A, CR_00270C_A, CR_00350W_A, CR_00370W_A, CR_00470W_A, CR_00600C_A, CR_00750C_A, CAB3, TAF10, CR_01170W_A, CR_01440C_A, CR_01810C_A, CR_02300C_A, CR_02470W_A, CR_02500W_A, CR_02510W_A, CR_02570C_A, CR_02800C_A, CR_02960W_A, CR_02970C_A, CR_03220C_A,
CR_03230W_A, CR_03250C_A, CR_03260W_A, CR_03520C_A, CR_03730C_A, CR_04020C_A, CR_04220C_A, CR_04460C_A, CR_05030W_A, CR_05210W_A, CR_05440W_A, CR_05450C_A, CR_05560W_A, MDM36, CR_05750W_A, CR_06010W_A, CR_06290C_A, HRD1, CR_06570C_A, CR_06780W_A, CR_07160C_A, CR_07190W_A, CR_07250C_A, CR_08350W_A, CR_09310W_A,
UBC7, CR_09350C_A, CR_09750C_A, CR_10040W_A, CR_10130W_A, CR_10230W_A, CSE4, CSP2, CTA9, CTR2, CYM1, CYP5, DAK2, DAP1, DCK2, DDI1, DEF1, DOA1, DOA4, DPP1, DUG3, EAF6, ECM18, ECM21, ECM22,
ECM29, ECM38, EHT1, ERG1, ERG11, ERG24, ERG26, ERG3, ERG8, ERO1, ESS1, FBA1, FCA1, FCR1, FCY2, FCY21, FCY24, FDH1, FDH3, FGR14, FGR23, FGR42, FKH2, FMO1, FOX3,
FRP6, GAL1, GAL4, GAL7, GAT1, GCA1, GDH2, GGA2, GLK1, GLN1, GNP1, GPI1, GPM1, GPM2, GPX3, GRE2, GSY1, GYP1, GYP7, HAK1, HEM1, HEM13, HEM14, HEM15, HEX1,
HGT20, HGT3, HGT6, HGT7, HIR1, HLJ1, HMO1, HMS1, BIO5, HOL4, HOS1, HOS3, HRK1, HSE1, HXK2, HYR3, IAH1, IFE2, IFF5, IFF6, IFF9, IFM3, IML2, INN1, IPK2,
ISN1, KEM1, KIS2, KSP1, LAP3, LEU1, LIG4, LIP6, LPG20, LPI9, LYP1, LYS12, LYS142, MAE1, MAF1, MAK32, MSC7, MED15, MED3, MED9, MGM101, MHP1, MIF2, MIG1, MIM1,
MLP1, MMS21, MNN1, MNN12, MNN14, MNN21, MNN22, MOH1, MSN4, MSS11, MST1, MTW1, MUM2, NDE1, NPL3, NPR1, NRG1, NTH1, OFD1, OPT1, OPT3, OSM1, PCK1, PCL7, PDC11,
PDE2, PDX3, PEP12, PEP7, PEP8, PEX12, PEX2, PEX5, PEX7, PFK1, PFK2, PFK26, PGA10, PGA37, PGA45, PGA49, PGI1, PGK1, PHO91, PIR1, PLB3, POB3, POS5, PPH3, PPS1,
PR26, PRB1, PRD1, PRE1, PRE10, PRE2, PRE3, PRE6, PRE9, PRP13, PSD1, PSP1, PTC4, PTC8, PTP2, PTR22, PTR3, PUP1, PUP3, QDR1, RAD16, RAD23, RAD3, RAD50, RAD57,
RAM1, RAV2, RGD3, RHD1, RHD3, RHR2, RIB1, RIB3, RIM11, RIM20, RNR22, ROB1, RPD31, RPM2, RPN10, RPN2, RPN3, RPN4, RPN5, RPN7, RPN8, RPO21, RPT1, RPT2, RPT4,
RTA2, RTA4, RVS162, SAP9, SCL1, SCS7, SCT2, SDS24, SEC2, SEC20, SEC3, SEC4, SET3, SFH5, SFP1, SFT2, SGE1, SHA3, SHP1, SKI2, SLD1, SMC2, SMF3, SMI1, SPT20,
SPT23, SRB8, SRP101, SRT1, SSH1, SSU1, SSY1, SSY5, STB3, STE24, STF2, STP1, STP2, STV1, SUR2, TCO89, TDH3, TGL99, TIM22, TIP1, TPI1, TPK2, TPS1, TPS2, TPS3,
TRP99, TRS33, TSC11, TYE7, TYS1, UBA4, UBC15, UBC8, UBP13, UBP6, UCF1, UGA3, UGA33, ULP2, UPC2, URA1, VAM3, VID27, VPH2, VPS11, VPS2, VPS21, VPS27, VPS28, VPS53,
VTC4, VTI1, XKS1, XYL2, YAK1, YFH1, YHB1, YME1, YTH1, YWP1, ZCF14, ZCF27, ZCF39, ZNC1, ZRT2, ZSF1

RNA-seq analysis - WT vs TF Deletion (indirect evidence; PMID 37075064). Strain SN425. Condition: Overnight cultures (YPD medium with shaking at 200 rpm at 30 ˚C) were diluted to OD600 = 0.2 and grown in 20 ml of YPD (1% yeast extract, 2% peptone, 2% glucose, 80 μg/ml uridine) at 37 °C (200 rpm) to log phase (OD600 = 1), then treated with 3 µg ml⁻¹ Fluconazole for 30 min. Transcription factor gene deletion; colony x. Genes negatively regulated (894):
AAP1, ADA2, ADR1, AHA1, ALG11, ALS1, ALS3, ALS5, APN2, ARA1, ARG1, ARG11, ARG3, ARG5,6, ARG8, ARO80, ASR2, AXL1, AXL2, BAS1, BEM2, BMT1, BMT3, BMT7, BNI1,
BTA1, BUD23, BUD31, BUL1, C1_00190C_A, C1_00410C_A, HOT1, C1_01510W_A, C1_01630W_A, C1_01970W_A, C1_02090C_A, C1_02290C_A, C1_02370C_A, C1_02450C_A, MNN43, C1_02730W_A, C1_03410W_A, C1_03460C_A, C1_03720C_A, C1_03880C_A, IFD1, C1_04200C_A, C1_04470C_A, C1_04620W_A, C1_04710C_A,
C1_04820C_A, C1_04930C_A, C1_04940C_A, C1_05180C_A, C1_05190C_A, C1_05320C_A, C1_05330C_A, C1_05370C_A, C1_05740C_A, C1_05890W_A, C1_05920W_A, C1_06000W_A, C1_06070W_A, C1_06160W_A, C1_06190C_A, C1_06250W_A, C1_06300W_A, C1_06310W_A, C1_06320W_A, C1_06340W_A, C1_06490C_A, C1_06510C_A, C1_06620C_A, C1_06660W_A, C1_06860W_A,
C1_07320W_A, C1_07610C_A, C1_07790C_A, C1_07950C_A, C1_08390C_A, C1_08440C_A, C1_08530W_A, C1_08770W_A, C1_08960W_A, C1_09280W_A, C1_09300C_A, C1_09340C_A, C1_09440W_A, C1_09470C_A, C1_09500W_A, C1_09540W_A, C1_09550W_A, C1_09560C_A, C1_10060C_A, C1_10130W_A, C1_10140C_A, C1_10250C_A, C1_10280C_A, C1_10440W_A, C1_10980W_A,
